Signed signalling graph, receptors to effectors. Organism: Homo sapiens.

- L-glutamic acid activates (+) GRIN1; GRIA1
- GRIA1 (any of GRIA1, GRIA2, GRIA3, GRIA4) activates (+) GRIN1
- GRIN1 (any of GRIN1, GRIN2A, GRIN2B, GRIN2C, GRIN2D) activates (+) CALML6; NOS1; CACNA1C
- CACNA1C (any of CACNA1C, CACNA1D) activates (+) CALML6; NOS1
- CALML6 (any of CALML6, CALML5, CALM1, CALM2, CALM3, CALML3) activates (+) CAMK2A
- CAMK2A (any of CAMK2A, CAMK2B, CAMK2D, CAMK2G) activates (+) NOS1
- NOS1 activates (+) MAPK1; GUCY1A2
- GUCY1A2 (any of GUCY1A2, GUCY1A1, GUCY1B1) activates (+) PRKG1
- PRKG1 (any of PRKG1, PRKG2) activates (+) CREB1
- GRIN1 (any of GRIN1, GRIN2A, GRIN2B, GRIN2C, GRIN2D) activates (+) CACNA1I; CALML6; NOS1 NOS1AP
- CACNA1I (any of CACNA1I, CACNA1H, CACNA1G) activates (+) CALML6; NOS1 NOS1AP
- melatonin activates (+) MTNR1B; MTNR1A
- MTNR1A activates (+) GNB5
- GNB5 (any of GNB5, GNAI1, GNAI2, GNAI3, GNB1, GNB2, GNB3, GNG3, GNG4, GNG5, GNG7, GNG10, GNG11, GNGT1, GNGT2, GNG13, GNG2, GNG12, GNB4, GNG8) activates (+) KCNJ3
- KCNJ3 (any of KCNJ3, KCNJ5, KCNJ6, KCNJ9) activates (+) Potassium transport
- MTNR1B activates (+) GNB5
- GNB5 (any of GNB5, GNAI1, GNAI2, GNAI3, GNB1, GNB2, GNB3, GNG3, GNG4, GNG5, GNG7, GNG10, GNG11, GNGT1, GNGT2, GNG13, GNG2, GNG12, GNB4, GNG8) inhibits (-) ADCY1
- GNB5 (any of GNB5, GNAQ, GNB1, GNB2, GNB3, GNG3, GNG4, GNG5, GNG7, GNG10, GNG11, GNGT1, GNGT2, GNG13, GNG2, GNG12, GNB4, GNG8) activates (+) PLCB1
- PLCB1 (any of PLCB1, PLCB2, PLCB3, PLCB4) activates (+) PRKCA
- PRKCA (any of PRKCA, PRKCB, PRKCG) activates (+) Angiogenesis / Adaptive immunity / Biological rhythms
- ITPR1 (any of ITPR1, ITPR3) activates (+) CALML6; NOS1 NOS1AP
- RYR1 (any of RYR1, RYR2, RYR3) activates (+) CALML6; NOS1 NOS1AP
- CAMK2A (any of CAMK2A, CAMK2B, CAMK2D, CAMK2G) activates (+) MAPK1; NOS1 NOS1AP
- NOS1 NOS1AP activates (+) MAPK1; RASD1
- RASD1 activates (+) GNB5
- GNB5 (any of GNB5, GNAI1, GNAI2, GNAI3, GNAO1, GNB1, GNB2, GNB3, GNG3, GNG4, GNG5, GNG7, GNG10, GNG11, GNGT1, GNGT2, GNG13, GNG2, GNG12, GNB4, GNG8) activates (+) MAPK1
- MAPK1 (any of MAPK1, MAPK3) activates (+) RPS6KA5
- RASD1 inhibits (-) PRKACA; GNB5
- Pituitary adenylate cyclase-activating peptide-38 activates (+) ADCYAP1R1
- ADCYAP1R1 activates (+) GNAS
- GNAS activates (+) ADCY1; GNB5
- GNB5 (any of GNB5, GNB1, GNB2, GNB3, GNG3, GNG4, GNG5, GNG7, GNG10, GNG11, GNGT1, GNGT2, GNG13, GNG2, GNG12, GNB4, GNG8) activates (+) MAPK1
- ADCY1 (any of ADCY1, ADCY2, ADCY3, ADCY5, ADCY6, ADCY7, ADCY8, ADCY9, ADCY4, ADCY10) activates (+) PRKACA
- PRKACA (any of PRKACA, PRKACB, PRKACG) activates (+) RPS6KA5; CREB1
- RPS6KA5 activates (+) CREB1
- CREB1 activates (+) PER1; FOS
- ADCYAP1R1 activates (+) GNB5
- GNB5 (any of GNB5, GNAS, GNB1, GNB2, GNB3, GNG3, GNG4, GNG5, GNG7, GNG10, GNG11, GNGT1, GNGT2, GNG13, GNG2, GNG12, GNB4, GNG8) activates (+) ADCY1
- PER1 (any of PER1, PER3, PER2) activates (+) Biological rhythms

Genes (95): ADCY1, ADCY10, ADCY2, ADCY3, ADCY4, ADCY5, ADCY6, ADCY7, ADCY8, ADCY9, ADCYAP1R1, CACNA1C, CACNA1D, CACNA1G, CACNA1H, CACNA1I, CALM1, CALM2, CALM3, CALML3, CALML5, CALML6, CAMK2A, CAMK2B, CAMK2D, CAMK2G, CREB1, FOS, GNAI1, GNAI2, GNAI3, GNAO1, GNAQ, GNAS, GNB1, GNB2, GNB3, GNB4, GNB5, GNG10, GNG11, GNG12, GNG13, GNG2, GNG3, GNG4, GNG5, GNG7, GNG8, GNGT1, GNGT2, GRIA1, GRIA2, GRIA3, GRIA4, GRIN1, GRIN2A, GRIN2B, GRIN2C, GRIN2D, GUCY1A1, GUCY1A2, GUCY1B1, ITPR1, ITPR3, KCNJ3, KCNJ5, KCNJ6, KCNJ9, MAPK1, MAPK3, MTNR1A, MTNR1B, NOS1, NOS1AP, PER1, PER2, PER3, PLCB1, PLCB2, PLCB3, PLCB4, PRKACA, PRKACB, PRKACG, PRKCA, PRKCB, PRKCG, PRKG1, PRKG2, RASD1, RPS6KA5, RYR1, RYR2, RYR3

Pathway: Circadian entrainment